One subsystem of iYali, a genome-scale metabolic model of Yarrowia lipolytica: 5 reactions and 1 gene.

1. L-aspartate transport
   H+ [vacuole] + L-asparagine [vacuole] => H+ [cytoplasm] + L-asparagine [cytoplasm]
   Genes: YALI0E10637g
   Evidence: PMID 11274162
   Note: Reaction included due to orthology and bidirectional BLAST with S. cerevisiae gene, added by getModelFromHomology

2. L-glutamine transport
   H+ [vacuole] + L-glutamine [vacuole] => H+ [cytoplasm] + L-glutamine [cytoplasm]
   Genes: YALI0E10637g
   Evidence: PMID 11274162
   Note: Reaction included due to orthology and bidirectional BLAST with S. cerevisiae gene, added by getModelFromHomology

3. L-isoleucine transport
   H+ [vacuole] + L-isoleucine [vacuole] => H+ [cytoplasm] + L-isoleucine [cytoplasm]
   Genes: YALI0E10637g
   Evidence: PMID 11274162
   Note: Reaction included due to orthology and bidirectional BLAST with S. cerevisiae gene, added by getModelFromHomology

4. L-leucine transport, vacuoluar
   H+ [vacuole] + L-leucine [vacuole] => H+ [cytoplasm] + L-leucine [cytoplasm]
   Genes: YALI0E10637g
   Evidence: PMID 11274162
   Note: Reaction included due to orthology and bidirectional BLAST with S. cerevisiae gene, added by getModelFromHomology

5. L-tyrosine transport
   H+ [vacuole] + L-tyrosine [vacuole] => H+ [cytoplasm] + L-tyrosine [cytoplasm]
   Genes: YALI0E10637g
   Evidence: PMID 11274162
   Note: Reaction included due to orthology and bidirectional BLAST with S. cerevisiae gene, added by getModelFromHomology

Subsystem: Autophagy - yeast